MNXR187727: reaction in the MetaNetX namespace

Reaction: UDP (MNXM1102128) + a beta-D-Gal-(1->4)-beta-D-GlcNAc-(1->3)-beta-D-Gal-(1->4)-beta-D-GlcNAc derivative (MNXM738332) = UDP-alpha-D-galactose (MNXM1104754) + N-ACETYL-BETA-D-GLUCOSAMINYL-13-ETCETERA (MNXM730728)
Not balanced or not checked.
Compounds:
- UDP (MNXM1102128; chebi:58223), C9H11N2O12P2, charge -3, SMILES O=C1C=CN([C@@H]2O[C@H](COP(=O)([O-])OP(=O)([O-])[O-])[C@@H](O)[C@H]2O)C(=O)N1
- a beta-D-Gal-(1->4)-beta-D-GlcNAc-(1->3)-beta-D-Gal-(1->4)-beta-D-GlcNAc derivative (MNXM738332; chebi:138371), C28H47N2O21*, charge 0, SMILES [*]O[C@@H]1O[C@H](CO)[C@@H](O[C@@H]2O[C@H](CO)[C@H](O)[C@H](O[C@@H]3O[C@H](CO)[C@@H](O[C@@H]4O[C@H](CO)[C@H](O)[C@H](O)[C@H]4O)[C@H](O)[C@H]3NC(C)=O)[C@H]2O)[C@H](O)[C@H]1NC(C)=O
- UDP-alpha-D-galactose (MNXM1104754; chebi:66914), C15H22N2O17P2, charge -2, SMILES O=C1C=CN([C@@H]2O[C@H](COP(=O)([O-])OP(=O)([O-])O[C@H]3O[C@H](CO)[C@H](O)[C@H](O)[C@H]3O)[C@@H](O)[C@H]2O)C(=O)N1
- N-ACETYL-BETA-D-GLUCOSAMINYL-13-ETCETERA (MNXM730728; seedM:cpd27555), C22H37N2O16*, charge 0, SMILES [*]O[C@@H]1O[C@H](CO)[C@@H](O[C@@H]2O[C@H](CO)[C@H](O)[C@H](O[C@@H]3O[C@H](CO)[C@@H](O)[C@H](O)[C@H]3NC(C)=O)[C@H]2O)[C@H](O)[C@H]1NC(C)=O

The same reaction in each source database:
- ModelSEED rxn47938: N-ACETYL-BETA-D-GLUCOSAMINYL-13-ETCETERA + UDP-D-galactopyranose = UDP + i-Antigens
